Reaction: 1,2-Diacyl-sn-glycerol(20:5(5Z,8Z,11Z,14Z,17Z)/20:5(5Z,8Z,11Z,14Z,17Z)) (MNXM1091561) + Phosphatidylcholine(14:0/18:3(6Z,9Z,12Z)) (MNXM1093709) = 1-14:0-2-lysophosphatidylcholine (MNXM1091648) + Triacylglycerol (20:5(5Z,8Z,11Z,14Z,17Z)/20:5(5Z,8Z,11Z,14Z,17Z)/18:3(6Z,9Z,12Z)) (MNXM1094230)
Not balanced or not checked.
Compounds:
- 1,2-Diacyl-sn-glycerol(20:5(5Z,8Z,11Z,14Z,17Z)/20:5(5Z,8Z,11Z,14Z,17Z)) (MNXM1091561; biggM:12dgr205n3)
- Phosphatidylcholine(14:0/18:3(6Z,9Z,12Z)) (MNXM1093709; biggM:pc140183n6)
- 1-14:0-2-lysophosphatidylcholine (MNXM1091648; biggM:1agpc140)
- Triacylglycerol (20:5(5Z,8Z,11Z,14Z,17Z)/20:5(5Z,8Z,11Z,14Z,17Z)/18:3(6Z,9Z,12Z)) (MNXM1094230; biggM:tag205n3205n3183n6)

The same reaction in each source database:
- BiGG: 1-14:0-2-lysophosphatidylcholine + Triacylglycerol (20:5(5Z,8Z,11Z,14Z,17Z)/20:5(5Z,8Z,11Z,14Z,17Z)/18:3(6Z,9Z,12Z)) = 1,2-Diacyl-sn-glycerol(20:5(5Z,8Z,11Z,14Z,17Z)/20:5(5Z,8Z,11Z,14Z,17Z)) + Phosphatidylcholine(14:0/18:3(6Z,9Z,12Z))

Names: Phospholipid: diacylglycerol acyltransferase (20:5(5Z,8Z,11Z,14Z,17Z)/20:5(5Z,8Z,11Z,14Z,17Z)/18:3(6Z,9Z,12Z))

Source identifiers: BiGG PLDAGAT_EPA_EPA_GLNA_PC_1_c
MetaNetX MNXR161132
